Relations of Homo sapiens GDPD1 in Comparative Toxicogenomics Database, through Pathway Commons
Pathway Commons computed the links between genes from records about chemicals. Many just mean that two genes share a chemical or a treatment in the cited papers.

GDPD1 has its expression controlled by NOG [PMID 27188386]; PPARA [PMID 19710929].
GDPD1 is affected by (-)-epigallocatechin 3-gallate [PMID 22079256]; 17beta-estradiol [PMID 31614463]; Arsenic [PMID 25304211]; Lactic Acid [PMID 30851411]; S-(1,2-dichlorovinyl)-L-cysteine [PMID 35811015]; aflatoxin B1 [PMID 27153756]; aldehyde [PMID 25014914]; aristolochic acid A [PMID 33212167]; benzo[a]pyrene [PMID 30157460]; bisphenol A [PMID 31601247]; butanal [PMID 26079696]; cadmium atom [PMID 24376830]; crocidolite asbestos [PMID 29523930]; cyclosporin A [PMID 25562108]; dicrotophos [PMID 28302478]; dorsomorphin [PMID 27188386]; hydrogen peroxide [PMID 21179406]; lead(0) [PMID 19921347]; lipopolysaccharide [PMID 35811015]; methylmercury chloride [PMID 28001369]; nickel atom [PMID 24768652, 25583101]; paracetamol [PMID 22230336]; pentanal [PMID 26079696]; phenobarbital [PMID 19084549]; pirinixic acid [PMID 19710929].
GDPD1 is affected by potassium chromate [PMID 22079256]; propanal [PMID 26079696]; sodium arsenite [PMID 29361514, 34032870]; trichostatin A [PMID 24935251, 26272509, 27188386]; valproic acid [PMID 19101580, 21427059, 23179753, 24935251, 25979313, 28001369 and 1 more].